TUBBP1 (Homo sapiens): relations recorded in Comparative Toxicogenomics Database

TUBBP1 is affected by 4,4'-sulfonyldiphenol [PMID 27685785]; Acetylglucosamine [PMID 18047607]; aristolochic acid A [PMID 33212167]; perfluorooctanoic acid [PMID 36326898]; tunicamycin [PMID 29453283]; zoledronic acid [PMID 24714768].